Type: protein
Organism: Homo sapiens

Targets:
[this protein] up-regulates Purine_biosynthesis (phenotype). PMID 21876188
[this protein] up-regulates the quantity of dTMP(2-) (small molecule) by chemical modification. PMID 21876188
[this protein] up-regulates the quantity of dihydrofolate(2-) (small molecule) by chemical modification. PMID 21876188
[this protein] down-regulates the quantity of (6R)-5,10-methylenetetrahydrofolate(2-) (small molecule) by chemical modification. PMID 21876188
[this protein] down-regulates the quantity of dUMP(2-) (small molecule) by chemical modification. PMID 21876188

Regulator: TYMS
Identifier: P04818
Protein name: Thymidylate synthase